naringenin
Rattus norvegicus, Comparative Toxicogenomics Database, MeSH C005273

Naringenin results in decreased activity of protein:
- Cyp19a1 (PMID 17895526)
- Cyp1a1 (PMID 27444380)
- Cyp2e1 (PMID 33007396)
- G6pd (PMID 25228019)
- Si (PMID 24412302)
- Tnf (PMID 22709785)
- Tpo (PMID 26884060)

Naringenin results in increased expression of mRNA:
- Bdnf, Casp3, Snca (PMID 34655599)
- Hmox1 (PMID 22709785)
- Pgr (PMID 10397250)

Naringenin results in decreased expression of mRNA:
- Ctnnb1, Drd2, Lrrk2, Slc6a3 (PMID 34655599)

Naringenin binds to protein:
- Esr1, Esr2 (PMID 19913605)
- Afp (PMID 23013281)

Naringenin analog results in increased activity of protein:
- Cat (PMID 27417253)

Naringenin results in increased activity of protein:
- Cat (PMID 34655599)

Naringenin results in decreased expression of protein:
- Th (PMID 34655599)

Interactions in context:
- naringenin inhibits the reaction [Dimethylnitrosamine results in increased expression of ACTA2 protein] (PMID 14709902)
- naringenin inhibits the reaction [lead acetate results in decreased expression of AKT1 protein] (PMID 36807407)
- naringenin inhibits the reaction [TNF protein results in increased phosphorylation of AKT1 protein] (PMID 22709785)
- naringenin inhibits the reaction [APP protein modified form results in increased abundance of Reactive Oxygen Species] (PMID 15030205)
- naringenin inhibits the reaction [Glucose results in increased expression of BAX mRNA] (PMID 23192364)
- naringenin inhibits the reaction [Glucose results in increased expression of BAX protein] (PMID 23192364)
- naringenin inhibits the reaction [Glucose results in decreased expression of BCL2 mRNA] (PMID 23192364)
- naringenin inhibits the reaction [Glucose results in decreased expression of BCL2 protein] (PMID 23192364)
- naringenin inhibits the reaction [Paraquat results in decreased expression of BDNF mRNA] (PMID 34655599)
- naringenin inhibits the reaction [Glucose results in increased activity of CASP3 protein] (PMID 23192364)
- naringenin inhibits the reaction [Glucose results in increased expression of and results in increased cleavage of CASP3 protein] (PMID 23192364)
- naringenin inhibits the reaction [Glucose results in increased expression of CASP3 mRNA] (PMID 23192364)
- naringenin inhibits the reaction [methylmercuric chloride results in increased expression of CASP3 protein] (PMID 38308452)
- naringenin inhibits the reaction [Paraquat results in increased expression of CASP3 mRNA] (PMID 34655599)
- naringenin inhibits the reaction [Glucose results in increased expression of and results in increased cleavage of CASP9 protein] (PMID 23192364)
- naringenin inhibits the reaction [Glucose results in increased expression of CASP9 mRNA] (PMID 23192364)
- naringenin inhibits the reaction [Arsenic Trioxide results in decreased activity of CAT protein] (PMID 23283742)
- naringenin inhibits the reaction [Benzo(a)pyrene results in decreased activity of CAT protein] (PMID 27206700)
- naringenin inhibits the reaction [Cadmium Chloride results in decreased expression of CAT protein] (PMID 19063931)
- naringenin inhibits the reaction [Cadmium results in decreased activity of CAT protein] (PMID 19409769)
- naringenin inhibits the reaction [Dietary Fats results in decreased activity of CAT protein] (PMID 30372826)
- naringenin inhibits the reaction [Glucose results in decreased activity of CAT protein] (PMID 23192364)
- naringenin inhibits the reaction [lead acetate results in decreased activity of CAT protein] (PMID 36807407)
- naringenin inhibits the reaction [Paraquat results in increased activity of CAT protein] (PMID 34655599)
- naringenin inhibits the reaction [Streptozocin results in decreased activity of CAT protein] (PMID 29223569)
- naringenin inhibits the reaction [Dietary Fats results in decreased expression of CPT1A mRNA] (PMID 30372826)
- naringenin inhibits the reaction [Paraquat results in decreased expression of CTNNB1 mRNA] (PMID 34655599)
- naringenin inhibits the reaction [Glucose affects the localization of CYCS protein] (PMID 23192364)
- naringenin inhibits the reaction [Paraquat results in decreased expression of DRD2 mRNA] (PMID 34655599)
- [naringenin co-treated with lead acetate] results in decreased activity of G6PD protein (PMID 25228019)
- naringenin inhibits the reaction [Cadmium Chloride results in decreased expression of G6PD protein] (PMID 19063931)
- [naringenin co-treated with methylmercuric chloride] results in decreased activity of GPT protein (PMID 38308452)
- naringenin inhibits the reaction [Arsenic Trioxide results in increased activity of GPT protein] (PMID 23283742)
- naringenin inhibits the reaction [Streptozocin results in increased activity of GPT protein] (PMID 29223569)
- naringenin inhibits the reaction [Glucose results in decreased expression of GPX1 mRNA] (PMID 23192364)
- naringenin inhibits the reaction [Cadmium Chloride results in decreased expression of GSR protein] (PMID 19063931)
- naringenin inhibits the reaction [Glucose results in decreased expression of GSR mRNA] (PMID 23192364)
- 2-(2-amino-3-methoxyphenyl)-4H-1-benzopyran-4-one inhibits the reaction [naringenin results in increased expression of HMOX1 protein] (PMID 22709785)
- naringenin inhibits the reaction [TNF protein results in decreased expression of and results in decreased activity of HMOX1 protein] (PMID 22709785)
- naringenin inhibits the reaction [TNF protein results in decreased expression of HMOX1 mRNA] (PMID 22709785)
- naringenin results in increased expression of and results in increased activity of HMOX1 protein (PMID 22709785)
- Wortmannin inhibits the reaction [naringenin results in increased expression of HMOX1 protein] (PMID 22709785)
- naringenin inhibits the reaction [lead acetate results in increased expression of IL1B protein] (PMID 36807407)
- naringenin inhibits the reaction [ITGA4 protein results in increased expression of KDR protein] (PMID 36731809)
- naringenin inhibits the reaction [ITGA4 protein results in increased expression of TEK protein] (PMID 36731809)
- naringenin inhibits the reaction [ITGA4 protein results in increased expression of VEGFA protein] (PMID 36731809)
- naringenin inhibits the reaction [lead acetate results in decreased expression of LHB protein] (PMID 36807407)
- naringenin inhibits the reaction [Paraquat results in decreased expression of LRRK2 mRNA] (PMID 34655599)
- naringenin inhibits the reaction [TNF protein results in increased phosphorylation of MAPK1 protein] (PMID 22709785)
- naringenin inhibits the reaction [TNF protein results in increased phosphorylation of MAPK3 protein] (PMID 22709785)
- naringenin inhibits the reaction [MDK protein results in increased phosphorylation of RELA protein] (PMID 36731809)
- naringenin inhibits the reaction [lead acetate results in decreased expression of MTOR protein] (PMID 36807407)
- HET0016 inhibits the reaction [naringenin inhibits the reaction [Glucose results in decreased expression of PPARA protein]] (PMID 31063766)
- naringenin inhibits the reaction [Glucose results in decreased expression of PPARA protein] (PMID 31063766)
- HET0016 inhibits the reaction [naringenin inhibits the reaction [Glucose results in decreased expression of PPARB protein]] (PMID 31063766)
- naringenin inhibits the reaction [Glucose results in decreased expression of PPARB protein] (PMID 31063766)
- HET0016 inhibits the reaction [naringenin inhibits the reaction [Glucose results in decreased expression of PPARG protein]] (PMID 31063766)
- naringenin inhibits the reaction [Glucose results in decreased expression of PPARG protein] (PMID 31063766)
- naringenin inhibits the reaction [Streptozocin results in decreased expression of PPARG mRNA] (PMID 29223569)
- naringenin inhibits the reaction [Streptozocin results in decreased expression of PPARG protein] (PMID 29223569)
- naringenin inhibits the reaction [Benzo(a)pyrene results in increased expression of PTGS2 protein] (PMID 27206700)
- naringenin inhibits the reaction [Benzo(a)pyrene results in increased expression of RELA protein] (PMID 27206700)
- naringenin inhibits the reaction [TNF protein results in increased expression of SERPINE1 mRNA] (PMID 22709785)
- [naringenin results in decreased activity of SLC16A1 protein] which results in decreased uptake of Sodium Oxybate (PMID 17108059)
- naringenin inhibits the reaction [Streptozocin results in decreased expression of SLC2A4 mRNA] (PMID 29223569)
- naringenin inhibits the reaction [Streptozocin results in decreased expression of SLC2A4 protein] (PMID 29223569)
- naringenin inhibits the reaction [Paraquat results in decreased expression of SLC6A3 mRNA] (PMID 34655599)
- naringenin inhibits the reaction [Paraquat results in increased expression of SNCA mRNA] (PMID 34655599)
- naringenin inhibits the reaction [Glucose results in increased expression of SOD1 mRNA] (PMID 23192364)
- naringenin inhibits the reaction [Glucose results in decreased expression of SOD2 mRNA] (PMID 23192364)
- naringenin inhibits the reaction [TNF protein results in increased expression of SPP1 mRNA] (PMID 22709785)
- Mefenamic Acid inhibits the reaction [SULT1A1 protein results in increased sulfation of naringenin] (PMID 11181495)
- naringenin inhibits the reaction [lead acetate results in increased expression of TGFB1 protein] (PMID 36807407)
- naringenin inhibits the reaction [Paraquat results in decreased expression of TH protein] (PMID 34655599)
- naringenin inhibits the reaction [lead acetate results in increased expression of TNF protein] (PMID 36807407)
- zinc protoporphyrin inhibits the reaction [naringenin results in decreased activity of TNF protein] (PMID 22709785)
- naringenin inhibits the reaction [Dietary Fats results in decreased expression of UCP1 mRNA] (PMID 30372826)
- UGT2B15 protein results in increased metabolism of naringenin (PMID 7574722)
- naringenin inhibits the reaction [Benzo(a)pyrene results in increased activity of XDH protein] (PMID 27206700)

Effects on cell and tissue processes:
- naringenin inhibits the reaction [Arsenic Trioxide results in increased alkaline phosphatase activity], in Liver (PMID 23283742)
- naringenin inhibits the reaction [Paraquat results in increased apoptotic chromosome condensation], in Corpus Striatum (PMID 34655599)
- naringenin inhibits the reaction [Glucose results in increased apoptotic DNA fragmentation], in Hepatocytes, Cells, Cultured (PMID 23192364)
- naringenin inhibits the reaction [Paraquat results in increased astrocyte activation], in Corpus Striatum (PMID 34655599)
- naringenin results in increased astrocyte activation, in Corpus Striatum (PMID 34655599)
- ESR2 protein promotes the reaction [naringenin results in decreased cell motility], in Blood Vessels, Myocytes, Smooth Muscle (PMID 24347325)
- naringenin results in decreased cell motility, in Blood Vessels, Myocytes, Smooth Muscle (PMID 24347325)
- naringenin inhibits the reaction [Glucose results in decreased cell population proliferation], in Hepatocytes, Cells, Cultured (PMID 23192364)
- naringenin inhibits the reaction [Paraquat results in increased cell population proliferation], in Corpus Striatum, Astrocytes (PMID 34655599)
- naringenin results in increased cell population proliferation, in Corpus Striatum, Astrocytes (PMID 34655599)
- HET0016 inhibits the reaction [naringenin inhibits the reaction [Glucose results in decreased cellular metabolic process]], in Kidney Tubules, Epithelial Cells, Cell Line (PMID 31063766)
- naringenin inhibits the reaction [Doxorubicin results in decreased cellular metabolic process], in Myocytes, Cardiac, Cell Line (PMID 37217155)
- naringenin inhibits the reaction [Glucose results in decreased cellular metabolic process], in Kidney Tubules, Epithelial Cells, Cell Line (PMID 31063766)
- naringenin inhibits the reaction [Streptozocin results in increased cholesterol biosynthetic process], in Liver (PMID 29223569)
- [naringenin co-treated with methylmercuric chloride] affects creatinine metabolic process, in Plasma (PMID 38308452)
- [[naringenin co-treated with methylmercuric chloride] affects creatinine metabolic process] which results in decreased abundance of Creatinine, in Plasma (PMID 38308452)
- naringenin inhibits the reaction [[lead acetate results in increased detection of oxidative stress] which results in increased abundance of Malondialdehyde], in Testis (PMID 36807407)
- naringenin inhibits the reaction [Arsenic Trioxide results in decreased glutathione biosynthetic process], in Kidney (PMID 23283742)
- naringenin inhibits the reaction [Arsenic Trioxide results in decreased glutathione biosynthetic process], in Liver (PMID 23283742)
- naringenin inhibits the reaction [Streptozocin results in decreased glutathione biosynthetic process], in Liver (PMID 29223569)
- naringenin affects glutathione metabolic process, in Corpus Striatum (PMID 34655599)
- [naringenin affects glutathione metabolic process] which results in decreased abundance of Glutathione, in Corpus Striatum (PMID 34655599)
- naringenin inhibits the reaction [Benzo(a)pyrene affects glutathione metabolic process], in Lung (PMID 27206700)
- naringenin inhibits the reaction [[methylmercuric chloride affects glutathione metabolic process] which results in decreased abundance of Glutathione], in Liver (PMID 38308452)
- naringenin inhibits the reaction [[methylmercuric chloride affects glutathione metabolic process] which results in decreased abundance of Glutathione], in Kidney (PMID 38308452)
- naringenin inhibits the reaction [[Paraquat affects glutathione metabolic process] which results in decreased abundance of Glutathione], in Corpus Striatum (PMID 34655599)
- naringenin inhibits the reaction [Arsenic Trioxide results in decreased glutathione peroxidase activity], in Kidney (PMID 23283742)
- naringenin inhibits the reaction [Arsenic Trioxide results in decreased glutathione peroxidase activity], in Liver (PMID 23283742)
- naringenin inhibits the reaction [Glucose results in decreased glutathione peroxidase activity], in Hepatocytes, Cells, Cultured (PMID 23192364)
- naringenin inhibits the reaction [methylmercuric chloride results in increased glutathione peroxidase activity], in Kidney (PMID 38308452)
- naringenin inhibits the reaction [methylmercuric chloride results in increased glutathione peroxidase activity], in Liver (PMID 38308452)
- naringenin inhibits the reaction [Arsenic Trioxide results in decreased glutathione transferase activity], in Liver (PMID 23283742)
- naringenin inhibits the reaction [Arsenic Trioxide results in decreased glutathione transferase activity], in Kidney (PMID 23283742)
- naringenin inhibits the reaction [Benzo(a)pyrene results in decreased glutathione transferase activity], in Lung (PMID 27206700)
- naringenin inhibits the reaction [methylmercuric chloride results in increased glutathione transferase activity], in Kidney (PMID 38308452)
- naringenin inhibits the reaction [Streptozocin results in decreased glycogen biosynthetic process], in Liver (PMID 29223569)
- [naringenin co-treated with methylmercuric chloride] results in decreased lactate dehydrogenase activity, in Plasma (PMID 38308452)
- naringenin inhibits the reaction [Benzo(a)pyrene results in increased lactate dehydrogenase activity], in Lung (PMID 27206700)
- [naringenin co-treated with methylmercuric chloride] results in decreased L-aspartate:2-oxoglutarate aminotransferase activity, in Plasma (PMID 38308452)
- naringenin inhibits the reaction [Streptozocin results in increased L-aspartate:2-oxoglutarate aminotransferase activity], in Serum (PMID 29223569)
- naringenin inhibits the reaction [methylmercuric chloride results in increased leukocyte migration involved in inflammatory response], in Liver (PMID 38308452)
- naringenin inhibits the reaction [methylmercuric chloride results in increased leukocyte migration involved in inflammatory response], in Kidney (PMID 38308452)
- naringenin analog results in decreased lipid catabolic process, in Liver (PMID 27417253)
- naringenin analog results in decreased lipid catabolic process, in Heart (PMID 27417253)
- naringenin analog results in decreased lipid catabolic process, in Kidney (PMID 27417253)
- naringenin inhibits the reaction [Arsenic Trioxide results in increased lipid catabolic process], in Liver (PMID 23283742)
- naringenin inhibits the reaction [Arsenic Trioxide results in increased lipid catabolic process], in Kidney (PMID 23283742)
- naringenin inhibits the reaction [Streptozocin results in increased lipid catabolic process], in Pancreas (PMID 29223569)
- naringenin inhibits the reaction [Dietary Fats results in increased lipid oxidation], in Serum (PMID 30372826)
- naringenin inhibits the reaction [[Dietary Fats results in increased lipid oxidation] which results in increased abundance of Thiobarbituric Acid Reactive Substances], in Serum (PMID 30372826)
- naringenin inhibits the reaction [[methylmercuric chloride affects lipid oxidation] which results in increased abundance of Malondialdehyde], in Liver (PMID 38308452)
- naringenin inhibits the reaction [[methylmercuric chloride affects lipid oxidation] which results in increased abundance of Malondialdehyde], in Kidney (PMID 38308452)
- naringenin inhibits the reaction [[Paraquat results in increased lipid oxidation] which results in increased abundance of Thiobarbituric Acid Reactive Substances], in Corpus Striatum (PMID 34655599)
- naringenin inhibits the reaction [Paraquat affects locomotion involved in locomotory behavior] (PMID 34655599)
- naringenin inhibits the reaction [[Benzo(a)pyrene results in increased membrane lipid catabolic process] which results in increased abundance of Malondialdehyde], in Lung (PMID 27206700)
- naringenin inhibits the reaction [methylmercuric chloride results in increased necrotic cell death], in Liver (PMID 38308452)
- naringenin inhibits the reaction [methylmercuric chloride results in increased necrotic cell death], in Kidney Tubules, Proximal (PMID 38308452)
- naringenin inhibits the reaction [Benzo(a)pyrene results in increased negative regulation of catalase activity], in Lung (PMID 27206700)
- naringenin inhibits the reaction [Benzo(a)pyrene results in increased negative regulation of glutathione peroxidase activity], in Lung (PMID 27206700)
- naringenin inhibits the reaction [Benzo(a)pyrene results in increased negative regulation of superoxide dismutase activity], in Lung (PMID 27206700)
- naringenin inhibits the reaction [Dietary Fats results in increased negative regulation of superoxide dismutase activity], in Erythrocytes (PMID 30372826)
- naringenin inhibits the reaction [methylmercuric chloride results in decreased nuclear division], in Hepatocytes (PMID 38308452)
- naringenin results in decreased oxidative demethylation, in Sf9 Cells, Microsomes (PMID 33007396)
- [naringenin results in decreased oxidative demethylation] which results in decreased methylation of 7-methoxy-4-trifluoromethylcoumarin, in Sf9 Cells, Microsomes (PMID 33007396)
- naringenin inhibits the reaction [Streptozocin affects pancreas morphogenesis], in Pancreas, Islets of Langerhans (PMID 29223569)
- naringenin inhibits the reaction [Streptozocin results in increased protein oxidation], in Pancreas (PMID 29223569)
- naringenin inhibits the reaction [Glucose results in increased reactive oxygen species metabolic process], in Hepatocytes, Cells, Cultured (PMID 23192364)
- naringenin affects the reaction [Glucose affects regulation of chromosome condensation], in Hepatocytes, Cells, Cultured (PMID 23192364)
- naringenin inhibits the reaction [Glucose affects regulation of mitochondrial membrane potential], in Hepatocytes, Cells, Cultured (PMID 23192364)
- naringenin inhibits the reaction [lead acetate results in decreased spermatogenesis], in Epididymis, Spermatozoa (PMID 36807407)
- naringenin affects the reaction [lead acetate results in decreased sperm motility], in Epididymis, Spermatozoa (PMID 36807407)
- naringenin inhibits the reaction [lead acetate results in decreased sperm motility], in Epididymis, Spermatozoa (PMID 36807407)
- naringenin analog results in increased superoxide dismutase activity, in Liver (PMID 27417253)
- naringenin analog results in increased superoxide dismutase activity, in Heart (PMID 27417253)
- naringenin analog results in increased superoxide dismutase activity, in Kidney (PMID 27417253)
- naringenin inhibits the reaction [Arsenic Trioxide results in decreased superoxide dismutase activity], in Liver (PMID 23283742)
- naringenin inhibits the reaction [Arsenic Trioxide results in decreased superoxide dismutase activity], in Kidney (PMID 23283742)
- naringenin inhibits the reaction [Glucose results in decreased superoxide dismutase activity], in Hepatocytes, Cells, Cultured (PMID 23192364)
- naringenin inhibits the reaction [methylmercuric chloride results in increased superoxide dismutase activity], in Kidney (PMID 38308452)
- naringenin inhibits the reaction [Paraquat results in increased superoxide dismutase activity], in Corpus Striatum (PMID 34655599)
- naringenin inhibits the reaction [lead acetate affects testosterone biosynthetic process], in Serum (PMID 36807407)
- naringenin inhibits the reaction [Streptozocin results in increased triglyceride biosynthetic process], in Liver (PMID 29223569)
- naringenin inhibits the reaction [[methylmercuric chloride affects urea metabolic process] which results in increased abundance of Urea], in Plasma (PMID 38308452)
- 1H-(1,2,4)oxadiazolo(4,3-a)quinoxalin-1-one inhibits the reaction [naringenin inhibits the reaction [Phenylephrine results in increased vasoconstriction]], in Aorta (PMID 34411564)
- 4-Aminopyridine inhibits the reaction [naringenin inhibits the reaction [Phenylephrine results in increased vasoconstriction]], in Aorta (PMID 34411564)
- Atropine inhibits the reaction [naringenin inhibits the reaction [Phenylephrine results in increased vasoconstriction]], in Aorta (PMID 34411564)
- Glyburide inhibits the reaction [naringenin inhibits the reaction [Phenylephrine results in increased vasoconstriction]], in Aorta (PMID 34411564)
- Indomethacin inhibits the reaction [naringenin inhibits the reaction [Phenylephrine results in increased vasoconstriction]], in Aorta (PMID 34411564)
- naringenin inhibits the reaction [[Calcium Chloride results in increased abundance of Calcium] which affects vasoconstriction], in Aorta (PMID 34411564)
- naringenin inhibits the reaction [Phenylephrine results in increased vasoconstriction], in Aorta (PMID 34411564)
- naringenin inhibits the reaction [Potassium Chloride results in increased vasoconstriction], in Aorta (PMID 34411564)
- NG-Nitroarginine Methyl Ester inhibits the reaction [naringenin inhibits the reaction [Phenylephrine results in increased vasoconstriction]], in Aorta (PMID 34411564)
- paxilline inhibits the reaction [naringenin inhibits the reaction [Phenylephrine results in increased vasoconstriction]], in Aorta (PMID 34411564)
- naringenin inhibits the reaction [Benzo(a)pyrene results in increased xanthine oxidase activity], in Lung (PMID 27206700)
